Organism: Homo sapiens

Ligands in cell-cell communication lists:
1. ADAM15 (Disintegrin and metalloproteinase domain-containing protein 15): listed by CellTalkDB, Cellinker (via LIANA), ConnectomeDB2025, EMBRACE (via LIANA), HPMR (via LIANA), LIANA consensus, LRdb, NicheNet v1, NicheNet v2, OmniPath ligrecextra, Ramilowski 2015, connectomeDB2020, iTALK; plasma membrane ligand; literature supported; stimulation; PMID 9516430, 9914169
2. FBN1 (Fibrillin-1): listed by CellTalkDB, Cellinker (via LIANA), ConnectomeDB2025, EMBRACE (via LIANA), LIANA consensus, LRdb, NicheNet v1, NicheNet v2, OmniPath ligrecextra, Ramilowski 2015, connectomeDB2020, iTALK; secreted ligand; literature supported; predicted; PMID 20686071, 12807887, 17158881, 8617364
3. FN1 (Fibronectin): listed by CellTalkDB, ConnectomeDB2025, EMBRACE (via LIANA), HPMR (via LIANA), LRdb, NicheNet v1, NicheNet v2, OmniPath ligrecextra, Ramilowski 2015, Raredon 2019, connectomeDB2020, iTALK; secreted ligand; literature supported; stimulation; Fibronectin; PMID 11423542, 8663002, 1694173, 15031111, 26631735, 28092265, 9117344, 24658351, 1532572, 31964886, 11478883, 17015452, 18480047, 17158881, 27033701
4. NID1 (Nidogen-1): listed by CellTalkDB, Cellinker (via LIANA), ConnectomeDB2025, EMBRACE (via LIANA), LIANA consensus, LRdb, NicheNet v1, NicheNet v2, OmniPath ligrecextra, Ramilowski 2015, connectomeDB2020, iTALK; secreted ligand; literature supported; predicted; PMID 8831898, 9686320, 7797588
5. ANGPTL3 (Angiopoietin-related protein 3): listed by CellTalkDB, ConnectomeDB2025, EMBRACE (via LIANA), LRdb, NicheNet v1, NicheNet v2, OmniPath ligrecextra, Qiao 2014, Ramilowski 2015, connectomeDB2020, iTALK; secreted ligand; literature supported; predicted; PMID 11877390
6. FGA (Fibrinogen alpha chain): listed by CellTalkDB, Cellinker (via LIANA), ConnectomeDB2025, LIANA consensus, LRdb, NicheNet v1, NicheNet v2, OmniPath ligrecextra, Ramilowski 2015, connectomeDB2020, iTALK; secreted ligand; literature supported; predicted; PMID 11460491, 10747940, 15031111, 23551977, 11011154
7. ICAM4 (Intercellular adhesion molecule 4): listed by CellTalkDB, Cellinker (via LIANA), ConnectomeDB2025, LIANA consensus, LRdb, NicheNet v1, NicheNet v2, OmniPath ligrecextra, Ramilowski 2015, connectomeDB2020, iTALK; plasma membrane ligand; inferred from the human pair; literature supported; stimulation; PMID 15355350
8. MFGE8 (Lactadherin): listed by CellTalkDB, Cellinker (via LIANA), ConnectomeDB2025, EMBRACE (via LIANA), LIANA consensus, LRdb, NicheNet v2, OmniPath ligrecextra, Ramilowski 2015, connectomeDB2020, iTALK; secreted ligand; literature supported; PMID 24441829
9. TGM2 (Protein-glutamine gamma-glutamyltransferase 2): listed by Baccin 2019 (via LIANA), CellTalkDB, ConnectomeDB2025, EMBRACE (via LIANA), LIANA consensus, LRdb, NicheNet v2, OmniPath ligrecextra, Ramilowski 2015, connectomeDB2020, iTALK; secreted ligand; literature supported; PMID 10684262, 19643138
10. ADAM23 (Disintegrin and metalloproteinase domain-containing protein 23): listed by ConnectomeDB2025, EMBRACE (via LIANA), LIANA consensus, LRdb, NicheNet v1, NicheNet v2, OmniPath ligrecextra, Ramilowski 2015, connectomeDB2020, iTALK; plasma membrane ligand; literature supported; stimulation; PMID 10749942, 19549921
11. COL1A2 (Collagen alpha-2(I) chain): listed by CellTalkDB, Cellinker (via LIANA), EMBRACE (via LIANA), LIANA consensus, LRdb, NicheNet v2, OmniPath ligrecextra, Ramilowski 2015, connectomeDB2020, iTALK; secreted ligand; literature supported; stimulation; PMID 1693626
12. FBLN2 (Fibulin-2): listed by CellTalkDB, Cellinker (via LIANA), ConnectomeDB2025, EMBRACE (via LIANA), LIANA consensus, LRdb, NicheNet v2, OmniPath ligrecextra, Ramilowski 2015, iTALK; literature supported; PMID 10848816, 7543056
13. THBS1 (Thrombospondin-1): listed by CellTalkDB, ConnectomeDB2025, EMBRACE (via LIANA), LRdb, NicheNet v1, NicheNet v2, OmniPath ligrecextra, Ramilowski 2015, connectomeDB2020, iTALK; secreted ligand; literature supported; predicted; stimulation; PMID 2478219, 9169439, 14963009
14. VTN (Vitronectin): listed by CellTalkDB, ConnectomeDB2025, EMBRACE (via LIANA), LRdb, NicheNet v1, NicheNet v2, OmniPath ligrecextra, Ramilowski 2015, connectomeDB2020, iTALK; secreted ligand; literature supported; stimulation; PMID 11331280, 16195248, 1692034, 1693626
15. CCN1 (CCN family member 1): listed by CellTalkDB, Cellinker (via LIANA), ConnectomeDB2025, EMBRACE (via LIANA), LIANA consensus, NicheNet v2, OmniPath ligrecextra, connectomeDB2020; secreted ligand; stimulation; PMID 9446626, 11287419
16. ITGB3BP (Centromere protein R): listed by CellTalkDB, Cellinker (via LIANA), EMBRACE (via LIANA), LIANA consensus, LRdb, OmniPath ligrecextra, Ramilowski 2015, iTALK; literature supported; PMID 7593198, 11864709
17. SPP1 (Osteopontin): listed by CellTalkDB, ConnectomeDB2025, LRdb, NicheNet v1, NicheNet v2, OmniPath ligrecextra, Qiao 2014, connectomeDB2020; secreted ligand; stimulation; PMID 32196115, 7592829, 16005200, 7537271, 27033701
18. COL4A3 (Collagen alpha-3(IV) chain): listed by CellTalkDB, Cellinker (via LIANA), ConnectomeDB2025, LIANA consensus, LRdb, NicheNet v2, OmniPath ligrecextra; PMID 12842087, 10493512, 14610079
19. COMP (Cartilage oligomeric matrix protein): listed by CellTalkDB, ConnectomeDB2025, LRdb, NicheNet v1, NicheNet v2, OmniPath ligrecextra, connectomeDB2020; secreted ligand; stimulation; PMID 32196115, 20033473
20. FGB (Fibrinogen beta chain): listed by CellTalkDB, Cellinker (via LIANA), ConnectomeDB2025, LIANA consensus, LRdb, NicheNet v2, OmniPath ligrecextra; PMID 32196115, 15031111, 2018974, 23551977, 26631735
21. FGG (Fibrinogen gamma chain): listed by CellTalkDB, Cellinker (via LIANA), ConnectomeDB2025, LIANA consensus, LRdb, NicheNet v2, OmniPath ligrecextra; PMID 32196115, 15031111, 15378069, 18710925, 23551977, 26631735, 28277676, 2018974, 24789099, 25398877, 1864844, 10747940
22. TNC (Tenascin): listed by CellTalkDB, ConnectomeDB2025, LRdb, NicheNet v1, NicheNet v2, OmniPath ligrecextra, connectomeDB2020; secreted ligand; stimulation; PMID 26055518, 7693733, 9314546, 10747940
23. COL18A1 (Collagen alpha-1(XVIII) chain): listed by CellTalkDB, ConnectomeDB2025, LIANA consensus, LRdb, NicheNet v1, OmniPath ligrecextra; predicted; PMID 12682293
24. IBSP (Integrin-binding sialoprotein): listed by CellTalkDB, ConnectomeDB2025, LRdb, NicheNet v1, NicheNet v2, OmniPath ligrecextra; stimulation; PMID 32196115, 9699501, 10785511
25. TGFB1 (Transforming growth factor beta-1 proprotein): listed by CellTalkDB, LIANA consensus, LRdb, NicheNet v1, NicheNet v2, OmniPath ligrecextra; predicted; PMID 32196115, 28117447, 22278742, 12415008, 25383667, 27033701, 25617764, 31955848, 31792290
26. TGFB3 (Transforming growth factor beta-3 proprotein): listed by CellTalkDB, LIANA consensus, LRdb, NicheNet v1, NicheNet v2, OmniPath ligrecextra; predicted; PMID 32196115, 25383667, 31955848
27. VWF (von Willebrand factor): listed by CellTalkDB, ConnectomeDB2025, LRdb, NicheNet v1, NicheNet v2, OmniPath ligrecextra; stimulation; PMID 2545728, 1737795, 18927433, 30305279
28. COL4A2 (Collagen alpha-2(IV) chain): listed by CellTalkDB, LIANA consensus, LRdb, NicheNet v2, OmniPath ligrecextra; stimulation; PMID 32196115
29. COL4A4 (Collagen alpha-4(IV) chain): listed by CellTalkDB, LIANA consensus, LRdb, NicheNet v2, OmniPath ligrecextra; stimulation; PMID 32196115
30. CX3CL1 (Fractalkine): listed by ConnectomeDB2025, LIANA consensus, NicheNet v1, NicheNet v2, connectomeDB2020; secreted ligand; predicted; PMID 24789099, 23125415
31. CYR61: listed by LRdb, NicheNet v1, Ramilowski 2015, Raredon 2019, iTALK; literature supported; Matrix (assorted); PMID 9446626
32. DMP1 (Dentin matrix acidic phosphoprotein 1): listed by CellTalkDB, ConnectomeDB2025, LRdb, NicheNet v2, OmniPath ligrecextra; PMID 32196115, 21642437
33. IL32 (Interleukin-32): listed by ConnectomeDB2025, ICELLNET v2, LIANA consensus, NicheNet v2, connectomeDB2020; Cell adhesion; secreted ligand; PMID 30391782
34. VEGFA (Vascular endothelial growth factor A, long form): listed by CellTalkDB, LIANA consensus, LRdb, NicheNet v1, OmniPath ligrecextra; predicted; PMID 32196115
35. EDIL3 (EGF-like repeat and discoidin I-like domain-containing protein 3): listed by ConnectomeDB2025, LIANA consensus, NicheNet v2, connectomeDB2020; secreted ligand; inferred from the human pair; PMID 28846069, 10196194
36. PLA2G2A (Phospholipase A2, membrane associated): listed by ConnectomeDB2025, LIANA consensus, NicheNet v2, connectomeDB2020; secreted ligand; PMID 25398877, 18635536
37. THBS2 (Thrombospondin-2): listed by CellTalkDB, LRdb, NicheNet v2, OmniPath ligrecextra; stimulation; PMID 32196115
38. TLN1 (Talin-1): listed by CellTalkDB, LIANA consensus, LRdb, OmniPath ligrecextra; stimulation; PMID 32196115, 11412103, 11932255, 16546176, 12606711, 19118207, 17218263, 10497223, 19843520, 12535520, 20739287, 9065427, 18156175
39. CXCL12 (Stromal cell-derived factor 1): listed by ConnectomeDB2025, LIANA consensus, connectomeDB2020; secreted ligand; PMID 29301984
40. FGF1 (Fibroblast growth factor 1): listed by Cellinker (via LIANA), ConnectomeDB2025, LIANA consensus; PMID 18441324, 20422052
41. FGF2 (Fibroblast growth factor 2): listed by Cellinker (via LIANA), ConnectomeDB2025, LIANA consensus; PMID 28302677
42. HSP90AA1 (Heat shock protein HSP 90-alpha): listed by CellTalkDB, LRdb, OmniPath ligrecextra; PMID 32196115
43. L1CAM (Neural cell adhesion molecule L1): listed by ConnectomeDB2025, NicheNet v1, NicheNet v2; predicted; PMID 9396761
44. PECAM1 (Platelet endothelial cell adhesion molecule): listed by ConnectomeDB2025, NicheNet v1, NicheNet v2; inferred from the human pair; predicted; PMID 7542249
45. CD40LG (CD40 ligand): listed by ConnectomeDB2025, NicheNet v2; PMID 11875495, 22461623, 31331973, 33571526
46. FCER2 (Low affinity immunoglobulin epsilon Fc receptor): listed by ConnectomeDB2025, NicheNet v2; PMID 22560905
47. IGF1 (Insulin-like growth factor 1): listed by ConnectomeDB2025, NicheNet v2; PMID 19578119
48. IGF2 (Insulin-like growth factor 2): listed by ConnectomeDB2025, NicheNet v2; PMID 28873464
49. NRG1 (Pro-neuregulin-1, membrane-bound isoform): listed by ConnectomeDB2025, NicheNet v2; PMID 20682778
50. POSTN (Periostin): listed by ConnectomeDB2025, NicheNet v2; PMID 12235007
51. PTN (Pleiotrophin): listed by ConnectomeDB2025, NicheNet v2; PMID 19141530
52. THY1 (Thy-1 membrane glycoprotein): listed by ConnectomeDB2025, NicheNet v2; PMID 18346467, 29212879
53. ANGPTL4 (Angiopoietin-related protein 4): listed by NicheNet v2
54. AZGP1 (Zinc-alpha-2-glycoprotein): listed by ConnectomeDB2025; inferred from the human pair; PMID 9813179
55. CCN3 (CCN family member 3): listed by ConnectomeDB2025; PMID 12695522
56. CEACAM1 (Cell adhesion molecule CEACAM1): listed by NicheNet v1; predicted
57. CIB1 (Calcium and integrin-binding protein 1): listed by NicheNet v2
58. EGFL7 (Epidermal growth factor-like protein 7): listed by ConnectomeDB2025; PMID 29483510
59. F2 (Prothrombin): listed by Qiao 2014
60. HMGB1 (High mobility group protein B1): listed by ConnectomeDB2025; PMID 20826760
61. IL1B (Interleukin-1 beta): listed by ConnectomeDB2025; PMID 29030430
62. ITGB1 (Integrin beta-1): listed by NicheNet v1; predicted
63. LAMA4 (Laminin subunit alpha-4): listed by ConnectomeDB2025; PMID 12454288
64. LGALS3 (Galectin-3): listed by ConnectomeDB2025; PMID 28893801
65. MMP2 (72 kDa type IV collagenase): listed by NicheNet v2
66. NOV: listed by Qiao 2014
67. PLAUR (Urokinase plasminogen activator surface receptor): listed by ConnectomeDB2025; PMID 11053440
68. RELN (Reelin): listed by ConnectomeDB2025; inferred from the human pair; PMID 28943410
69. TGFBI (Transforming growth factor-beta-induced protein ig-h3): listed by NicheNet v2
70. THBS4 (Thrombospondin-4): listed by NicheNet v2
71. TNN (Tenascin-N): listed by NicheNet v2
72. TNR (Tenascin-R): listed by NicheNet v2
73. TNXB (Tenascin-X): listed by NicheNet v2

Receptor: ITGB3
Protein name: Integrin beta-3